L-isoleucine 31-dioxygenase
EC 1.14.11.74
Class: Oxidoreductases > Acting on paired donors, with incorporation or reduction of molecular oxygen > With 2-oxoglutarate as one donor, and incorporation of one atom of oxygen into each donor
Systematic name: L-isoleucine,2-oxoglutarate:oxygen oxidoreductase (31-hydroxylating)
Also called: hilA (gene name); L-isoleucine 4'-dioxygenase (incorrect)

## Reaction
- L-isoleucine + 2-oxoglutarate + O2 = 31-hydroxy-L-isoleucine + succinate + CO2

## Reactions in KEGG
- L-Isoleucine + 2-Oxoglutarate + Oxygen <=> 3(1)-Hydroxy-L-isoleucine + Succinate + CO2 (R12650)

## Substrates
- L-isoleucine; 2-oxoglutarate; O2

## Products
- 31-hydroxy-L-isoleucine; succinate; CO2

## Comment
- Requires Fe2+ and ascorbate. The enzyme has been characterized from the bacterium Pantoea ananatis.

## Orthologs
- L-isoleucine 31-dioxygenase (hilA, K24448)

## History
- EC 1.14.11.74 created 2020

## References
- Smirnov SV et al. A novel l-isoleucine-4'-dioxygenase and l-isoleucine dihydroxylation cascade in Pantoea ananatis. Microbiologyopen 2:471-81 (2013) PMID:23554367
